Methylglyoxal degradation in Cronobacter sakazakii (strain ATCC BAA-894) (Enterobacter sakazakii)

Class: Secondary metabolite metabolism

Sub-pathway: (R)-lactate from methylglyoxal
Step 2 of 2: Hydroxyacylglutathione hydrolase, gene gloB (ESA_03127), UniProt A7MI37, EC 3.1.2.6
  an S-(2-hydroxyacyl)glutathione + H2O = a 2-hydroxy carboxylate + glutathione + H(+) [RHEA:21864]
  Cofactors: Zn(2+)
  Function: Thiolesterase that catalyzes the hydrolysis of S-D-lactoyl-glutathione to form glutathione and D-lactic acid.
  Evidence for the pathway: by sequence model
